FADS3 (Homo sapiens): relations recorded in Comparative Toxicogenomics Database
This database curates links between chemicals and genes. Its gene-to-gene pairs are inferred by rule, often only because both genes are linked to the same chemical, so the cited papers may not show a direct effect.

FADS3 has its expression controlled by INS [PMID 28628672]; PPARA [PMID 19710929].
FADS3 is affected by (-)-epigallocatechin 3-gallate [PMID 22079256]; 17beta-estradiol [PMID 20106945]; 2,3,7,8-tetrachlorodibenzodioxine [PMID 21570461, 22574217]; 3-isobutyl-1-methyl-7H-xanthine [PMID 28628672]; 4,4'-sulfonyldiphenol [PMID 28628672]; Selenium [PMID 19244175]; actinomycin D [PMID 21527772]; aflatoxin B1 [PMID 20106945, 21632981, 21641981, 27153756]; aristolochic acid A [PMID 33212167]; benzo[a]pyrene [PMID 20106945, 21632981, 22228805, 22316170, 26238291, 32234424 and 1 more]; bisphenol A [PMID 22576693, 25181051, 28505145, 30816183, 30903817, 31601247 and 2 more]; cadmium atom [PMID 24376830]; cisplatin [PMID 27392435]; cobalt dichloride [PMID 19320972]; copper(II) sulfate [PMID 19549813]; cyclosporin A [PMID 19770486, 20106945, 25562108]; dexamethasone [PMID 28628672]; etoposide [PMID 21527772]; formaldehyde [PMID 27664576]; fulvestrant [PMID 31601247]; hydrogen peroxide [PMID 18951874]; indometacin [PMID 28628672]; methyl methanesulfonate [PMID 21527772]; paracetamol [PMID 21420995, 22230336, 29067470, 29246445, 33387578]; pirinixic acid [PMID 19710929].
FADS3 is affected by potassium chromate [PMID 22079256]; progesterone [PMID 21795739]; quercetin [PMID 21632981]; sodium arsenite [PMID 22714537]; sunitinib [PMID 31533062]; thapsigargin [PMID 22378314]; theophylline [PMID 18951874]; tunicamycin [PMID 22378314]; valproic acid [PMID 19101580, 23179753, 25979313, 28001369, 29154799]; zoledronic acid [PMID 20977926].